Type: protein
Organism: Homo sapiens

Targets:
1. [this protein] up-regulates the activity of p38 (protein family) by binding (indirect). PMID 9305846
2. [this protein] up-regulates BMX by phosphorylation at Tyr224, Tyr216. PMID 12573241
3. [this protein] up-regulates [this protein] by phosphorylation at Tyr551. PMID 8630736
4. [this protein] up-regulates the quantity of CNN3 by phosphorylation. PMID 26046660
5. [this protein] up-regulates the activity of DAPP1 by phosphorylation at Tyr139. PMID 10880360, PMID 11524430
6. [this protein] up-regulates the activity of DDX41 by phosphorylation at Tyr414. PMID 25704810
7. [this protein] up-regulates the activity of GTF2I by phosphorylation at Tyr398, Tyr503, Tyr248. PMID 11373296
8. [this protein] up-regulates GTF2I by phosphorylation. PMID 9012831
9. [this protein] up-regulates the activity of IKZF1 by phosphorylation at Ser215, Ser214. PMID 23977012
10. [this protein] up-regulates ITK by phosphorylation at Tyr180. PMID 12573241
11. [this protein] up-regulates the activity of PLCG1 by phosphorylation. PMID 31431692
12. [this protein] up-regulates the activity of PLCG2 by phosphorylation at Tyr1217, Tyr1197, Tyr753, Tyr759. PMID 11507089
13. [this protein] up-regulates PLCG2 by phosphorylation at Tyr759, Tyr753. PMID 11606584
14. [this protein] up-regulates the activity of RELA by phosphorylation. PMID 26018652
15. [this protein] up-regulates the activity of STAT5A by phosphorylation at Tyr694. PMID 11413148
16. [this protein] up-regulates TEC by phosphorylation at Tyr206. PMID 12573241
17. [this protein] up-regulates the activity of WAS by phosphorylation at Tyr291. PMID 10068673
18. [this protein] up-regulates the activity of WIPF1 by phosphorylation at Tyr468. PMID 25413351
19. [this protein] down-regulates the activity of MDM2 by phosphorylation. PMID 29290977
20. [this protein] down-regulates the activity of STAT3 by phosphorylation. PMID 9751072
21. [this protein] acts, with unknown effect, on WAS by phosphorylation at Tyr291. PMID 10068673

Regulator: BTK
Identifier: Q06187
Protein name: Tyrosine-protein kinase BTK